Organism: Homo sapiens

Subunits:
Eukaryotic translation initiation factor 1A, X-chromosomal (EIF1AX, UniProt P47813). Seems to be required for maximal rate of protein biosynthesis. Enhances ribosome dissociation into subunits and stabilizes the binding of the initiator Met-tRNA(I) to 40 S ribosomal subunits.
Importin-13 (IPO13, UniProt O94829). Functions in nuclear protein import as nuclear transport receptor. Serves as receptor for nuclear localization signals (NLS) in cargo substrates. Is thought to mediate docking of the importin/substrate complex to the nuclear pore complex (NPC) through binding to nucleoporin and the complex is subsequently translocated through the pore by an energy requiring, Ran- dependent mechanism. At the nucleoplasmic side of the NPC, Ran binds to the importin, the importin/substrate complex dissociates and importin is re-exported from the nucleus to the cytoplasm where GTP hydrolysis releases Ran. The directionality of nuclear import is thought to be conferred by an asymmetric distribution of the GTP- and GDP-bound forms of Ran between the cytoplasm and nucleus. Mediates the nuclear import of UBC9, the RBM8A/MAGOH complex, PAX6 and probably other members of the paired homeobox family. Also mediates nuclear export of eIF-1A, and the cytoplasmic release of eIF-1A is triggered by the loading of import substrates onto IPO13
GTP-binding nuclear protein Ran (RAN, UniProt P62826). Enhances AR-mediated transactivation. Transactivation decreases as the poly-Gln length within AR increases

Enzyme or complex: IPO13-RAN-EIF1AX complex